DLGAP1 (Homo sapiens): relations recorded in Comparative Toxicogenomics Database
This database curates links between chemicals and genes. Its gene-to-gene pairs are inferred by rule, often only because both genes are linked to the same chemical, so the cited papers may not show a direct effect.

DLGAP1 has its expression controlled by DLGAP1-AS2 [PMID 33656867]; NOG [PMID 27188386].
DLGAP1 has its state changed by CXCL8 [PMID 25435355, 28238931]; HSPA1A [PMID 25435355, 31730894].
DLGAP1 is affected by 2,2',5,5'-tetrachlorobiphenyl [PMID 36804509]; 2,3,7,8-tetrachlorodibenzodioxine [PMID 21296121, 32109520]; 4,4'-sulfonyldiphenol [PMID 31601247]; CGP 52608 [PMID 28238834]; S-(1,2-dichlorovinyl)-L-cysteine [PMID 35811015]; aflatoxin B1 [PMID 22100608, 30157460]; amphotericin B [PMID 28534445]; benzo[a]pyrene [PMID 25435355, 27901495]; benzo[e]pyrene [PMID 30157460]; bis(2-ethylhexyl) phthalate [PMID 31163220]; bisphenol A [PMID 31601247]; cadmium atom [PMID 21120746, 35301059]; calcitriol [PMID 16002434]; dorsomorphin [PMID 27188386]; ethyl methanesulfonate [PMID 23649840]; formaldehyde [PMID 23649840]; fulvestrant [PMID 31601247]; lead(0) [PMID 28903495]; lipopolysaccharide [PMID 35811015]; methapyrilene [PMID 30157460]; methyl methanesulfonate [PMID 23649840]; phenylmercury acetate [PMID 26272509, 27188386]; silicon dioxide [PMID 23806026]; trichostatin A [PMID 24935251]; valproic acid [PMID 24935251, 29154799].
DLGAP1 is in a complex with RORA.